RHEA:80723: polyprenol dehydrogenase [NAD(P)H]

Enzyme classification: EC 1.1.1.441, polyprenol dehydrogenase [NAD(P)H]
Equation: a di-trans,poly-cis-polyprenol + NADP(+) = a di-trans,poly-cis-polyprenal + NADPH + H(+)
Participants:
- a di-trans,poly-cis-polyprenol: POLYMER:19496; formula C20H34O(C5H8)n-1, charge (0)(0)n-1; polymer of CHEBI:67132
- NADP(+) [NADP(3−)]: CHEBI:58349; formula C21H25N7O17P3, charge -3; SMILES NC(=O)c1ccc[n+]([C@@H]2O[C@H](COP(=O)([O-])OP(=O)([O-])OC[C@H]3O[C@@H](n4cnc5c(N)ncnc54)[C@H](OP(=O)([O-])[O-])[C@@H]3O)[C@@H](O)[C@H]2O)c1
- a di-trans,poly-cis-polyprenal: POLYMER:19536; formula C20H32O(C5H8)n-1, charge (0)(0)n-1; polymer of CHEBI:231623
- NADPH [NADPH(4−)]: CHEBI:57783; formula C21H26N7O17P3, charge -4; SMILES NC(=O)C1=CN([C@@H]2O[C@H](COP(=O)([O-])OP(=O)([O-])OC[C@H]3O[C@@H](n4cnc5c(N)ncnc54)[C@H](OP(=O)([O-])[O-])[C@@H]3O)[C@@H](O)[C@H]2O)C=CC1
- H(+) [hydron]: CHEBI:15378; formula H, charge 1; SMILES [H+]
Status: approved, chemically balanced.
Gene Ontology function: GO:0008106 alcohol dehydrogenase (NADP+) activity
Cross-references: MetaCyc RXN-24567
Specific form of: a primary alcohol + NADP(+) = an aldehyde + NADPH + H(+) (RHEA:15937)

Enzymes curated in Swiss-Prot (3 proteins, 3 organisms):
- Homo sapiens (Human): DHRSX, Polyprenol dehydrogenase (Q8N5I4; physiological direction left-to-right; experimental; PMID:38821050)
- Danio rerio (Zebrafish) (Brachydanio rerio): dhrsx, Polyprenol dehydrogenase (B8A5W4; physiological direction left-to-right; by similarity)
- Mus musculus (Mouse): Dhrsx, Polyprenol dehydrogenase (Q8VBZ0; physiological direction left-to-right; by similarity)

Literature: PMID:38821050
